MIEF1 (Smith-Magenis syndrome chromosome region, candidate 7-like)
Signalling relations curated in SPIKE. Organism: Homo sapiens.

- Upstream: MYC activates (+) MIEF1 by transcription regulation. MYC putative target genes [Zeller 2006, PMID 17093053]
- Interacts with: YWHAG [PMID 15324660]; MAGEA1 (Y2H) [PMID 17145710]; MAGED4 (Y2H) [PMID 16189514]